(3E,7Z,10Z,13Z)-hexadecatetraenoyl-CoA = (2E,7Z,10Z,13Z)-hexadecatetraenoyl-CoA
Rhea reaction RHEA:84843

Left side:
- (3E,7Z,10Z,13Z)-hexadecatetraenoyl-CoA [(3E,7Z,10Z,13Z)-hexadecatetraenoyl-CoA(4−)]: CHEBI:233791; formula C37H54N7O17P3S, charge -4; SMILES CC/C=C\C/C=C\C/C=C\CC/C=C/CC(=O)SCCNC(=O)CCNC(=O)[C@H](O)C(C)(C)COP(=O)([O-])OP(=O)([O-])OC[C@H]1O[C@@H](n2cnc3c(N)ncnc32)[C@H](O)[C@@H]1OP(=O)([O-])[O-]
Right side:
- (2E,7Z,10Z,13Z)-hexadecatetraenoyl-CoA [(2E,7Z,10Z,13Z)-hexadecatetraenoyl-CoA(4−)]: CHEBI:233792; formula C37H54N7O17P3S, charge -4; SMILES CC/C=C\C/C=C\C/C=C\CCC/C=C/C(=O)SCCNC(=O)CCNC(=O)[C@H](O)C(C)(C)COP(=O)([O-])OP(=O)([O-])OC[C@H]1O[C@@H](n2cnc3c(N)ncnc32)[C@H](O)[C@@H]1OP(=O)([O-])[O-]
Reaction SMILES (left to right): CC/C=C\C/C=C\C/C=C\CC/C=C/CC(=O)SCCNC(=O)CCNC(=O)[C@H](O)C(C)(C)COP(=O)([O-])OP(=O)([O-])OC[C@H]1O[C@@H](N2C=NC3=C2N=CN=C3N)[C@H](O)[C@@H]1OP(=O)([O-])[O-]>>CC/C=C\C/C=C\C/C=C\CCC/C=C/C(=O)SCCNC(=O)CCNC(=O)[C@H](O)C(C)(C)COP(=O)([O-])OP(=O)([O-])OC[C@H]1O[C@@H](N2C=NC3=C2N=CN=C3N)[C@H](O)[C@@H]1OP(=O)([O-])[O-]
Status: preliminary, chemically balanced.
Gene Ontology function: GO:0004165 delta(3)-delta(2)-enoyl-CoA isomerase activity
Comment: Inferred from experimental evidence in parent RHEA:45228.
Specific form of: a (3E)-enoyl-CoA = a 4-saturated (2E)-enoyl-CoA (RHEA:45228)

Enzymes curated in Swiss-Prot (3 proteins, 3 organisms):
- Homo sapiens (Human): ECI1, Enoyl-CoA delta isomerase 1, mitochondrial (P42126; physiological direction left-to-right; curator inference; PMID:26474213, PMID:7818490)
- Mus musculus (Mouse): Eci1, Enoyl-CoA delta isomerase 1, mitochondrial (P42125; physiological direction left-to-right; by similarity)
- Rattus norvegicus (Rat): Eci1, Enoyl-CoA delta isomerase 1, mitochondrial (P23965; physiological direction left-to-right; curator inference; PMID:8218206)

Literature: PMID:10760462, PMID:26474213, PMID:35951481
